Pathway figure: Mechanisms of resveratrol inhibit amyloid plaque deposition and NFTs
Paper: The Multi-Dimensional Action Map of Resveratrol Against Alzheimer’s Disease: Mechanism Integration and Treatment Strategy Optimization. Yichen Liu, et al. Nutrients. 2025 Nov;17(21). PMC12608997, F1
Automatic matches of the figure's words to Homo sapiens gene names (unchecked): APP, GSK3B, MID1, SIRT1, ADAM10, PSEN1, BACE1, ULK1

Caption: The mechanisms of resveratrol inhibit amyloid plaque deposition and NFTs. (1) RSV reduces the production of Aβ and promotes the degradation of Aβ through affecting the expression of ADAM10, BACE1, PSEN1 and NEP. (2) RSV reduces and attenuates Aβ neurotoxicity by inhibiting the aggregation of Aβ from low molecular weight oligomers to high molecular weight oligomers. (3) RSV regulates the permeability of the BBB by affecting the levels of LRP-1 and TTR, thereby promoting the transport and clearance of Aβ. (4) RSV promotes autophagic degradation of Aβ by activating the SIRT1/LKB1/AMPK/mTORC1/ULK1 pathway and upregulating proteins associated with the autophagic-lysosomal pathway, including NDP52, LAMP2A and GCN2. (5) RSV inhibits tau protein hyperphosphorylation through PI3K/AKT/GSK-3β, CaMKII and ERK1/2 pathways. Resveratrol also promotes tau dephosphorylation by inhibiting MID1-mediated ubiquitination degradation of PP2A. sAPPα/β, soluble amyloid precursor protein α/β; APP, amyloid β precursor protein; P3 (Aβ17-40/42), APP non-amyloidogenic fragment p3 (Aβ17-40/42); PSEN1, presenilin 1; ADAM10, a disintegrin and metalloproteinase domain-containing protein 10; BACE1, β-secretase 1; NF-κB, nuclear factor kappa-light-chain-enhancer of activated B Cells; SIRT1, sirtuin 1; Nrf2, nuclear factor erythroid 2-related factor 2; NEP, neprilysin; ERK1/2, extracellular signal-regulated kinase1/2; NDP52, nuclear dot protein 52 kDa; LAMP2A, lysosomal-associated membrane protein 2A; LKB1, liver kinase B1; AMPK, AMP-activated protein kinase; mTORC1, mechanistic target of rapamycin complex1; ULK1, unc-51 like autophagy activating kinase 1; ATP, adenosine triphosphate; ADP, adenosine diphosphate; GCN2, general control nonderepressible 2; CaMKII, calmodulin-dependent protein kinase II CaMKII; GSK-3β, glycogen synthase kinase-3β; tau, tubulin-associated unit; PP2A, protein phosphatase 2A; MID1, midline 1
